# Sialic acid-binding Ig-like lectin 5 (gene SIGLEC5, UniProt O15389, HMDBP14227); also called Siglec-5, CD33 antigen-like 2, Obesity-binding protein 2, OB-BP2, OB-binding protein 2

Organism: Homo sapiens
Specific function: Putative adhesion molecule that mediates sialic-acid dependent binding to cells. Binds equally to alpha-2,3-linked and alpha-2,6-linked sialic acid. The sialic acid recognition site may be masked by cis interactions with sialic acids on the same cell surface.
Domains: V-set (PF07686)

## Gene Ontology
Biological process: neutrophil degranulation; cell adhesion
Cellular component: tertiary granule membrane; ficolin-1-rich granule membrane; integral to membrane; plasma membrane; secretory granule membrane
Molecular function: carbohydrate binding; sialic acid binding

## References
PMID 15489334, PMID 15057824, PMID 10428856, PMID 9731071, PMID 18022638